Caption: Proposed model for interaction between cesium response and sulphur-mediated alleviation. The genes denoted in italics are the ones whose expression was investigated in this study. The transcripts and the metabolites indicated in red and blue were shown in this study or the previous study () to be increased or decreased, respectively, in response to cesium. The metabolites in green boxes are the ones with an ability to alleviate cesium-induced aerial chlorosis. The pathway in grey was proposed not to be involved.
Paper: Glutathione and Its Biosynthetic Intermediates Alleviate Cesium Stress in Arabidopsis. Eri Adams, et al. Front Plant Sci. 2019;10:1711. PMC6985154, F8
Pathway figure: Proposed model for interaction between cesium response and sulphur-mediated alleviation
